Pathway figure: Proteomic signatures for perioperative oxygen delivery in skin after major elective surgery: mechanistic sub-study of a randomised controlled trial
Paper: Proteomic signatures for perioperative oxygen delivery in skin after major elective surgery: mechanistic sub-study of a randomised controlled trial. Wendy E. Heywood, et al. Br J Anaesth. 2021 Oct;127(4):511-520. PMC8524389, F4
Possible Homo sapiens genes, matched automatically to the figure's text: TH, APP, CD4

Caption: Postoperative differences in protein expression related to oxygen delivery intervention. (a) Key for bioinformatic prediction of up/downregulated proteins, activation or inhibition of protein function, or both. (b) Canonical pathway analysis for enriched signalling categories in organ-specific injury pathways identified through differential proteins expression in subjects in whom oxygen delivery (DO2) target was achieved vs non-achievers. (c) Canonical pathway analysis for enriched signalling categories in skin-specific pathways for subjects who achieved or failed to achieve their individualised preoperative DO2 value.
